KARS1
Organism: Homo sapiens
Identifier: Q15046
Protein name: Lysine--tRNA ligase

Regulation collected from pathway and interaction resources:
MAPK3 (Mitogen-activated protein kinase 3) activates KARS1 [PhosphoSite, SIGNOR, iPTMnet; PMID 19524539, 28394346, 29029422]
MAPK14 (Mitogen-activated protein kinase 14) acts on KARS1 [PhosphoSite, iPTMnet; PMID 30188867]
MYC (Myc proto-oncogene protein) activates KARS1 [SPIKE; PMID 17093053]
SOD1 (Superoxide dismutase [Cu-Zn]) inhibits KARS1 [HPRD, SIGNOR; PMID 18715867]
Signalling regulators without a cited paper, each acts on KARS1: ATM [SPIKE]
Phosphorylation at Ser49 by MAPK14 [PhosphoSite]
Phosphorylation at Thr52 by MAPK14 [PhosphoSite]
Phosphorylation at Ser207 by MAPK3 [PhosphoSite, SIGNOR; PMID 19524539]
Phosphorylation at Ser235 by MAPK3 [PhosphoSite]
Binding partners, no direction known: AIMP2 [DIP, HINT, HPRD, HuRI, IntAct, Lit-BM-17, SPIKE; PMID 21536907, 24212136, 12819782, 15479637, 19584093, 22751010, 23159739, 26074468, 29997244, 30733335, 33961781, 9878398, 16189514, 21900206, 21988832, 25416956, 32296183, 32814053]; EEF1G [HPRD, SPIKE; PMID 16169070]; EPRS1 [HINT, IntAct; PMID 21220307, 22386318, 33961781]; FRS3 [HPRD, SPIKE; PMID 16169070]; KARS1 [DIP, HINT, IntAct, Lit-BM-17; PMID 18272479, 21536907, 24212136, 23159739, 26074468, 30733335, 33784510]; PAFAH1B1 [HPRD, SPIKE; PMID 16169070]; RPSA [DIP, HINT, IntAct, Lit-BM-17; PMID 24212136, 22751010, 24983501]; SLC25A6 [HPRD, SPIKE; PMID 16169070]

Intercellular roles and location: ecm, extracellular, intracellular, plasma membrane, secreted